# 5alpha-pregnane-3alpha,17alpha-diol-20-one:NAD+ oxidoreductase
KEGG reaction R13216

[Equation]
5alpha-Pregnan-17alpha-ol-3,20-dione + NADH + H+ <=> 5alpha-Pregnane-3alpha,17alpha-diol-20-one + NAD+

[Compounds]
NAD+ (C00003, C21H28N7O14P2)
NADH (C00004, C21H29N7O14P2)
H+ (C00080, H)
5alpha-Pregnan-17alpha-ol-3,20-dione (C22831, C21H32O3)
5alpha-Pregnane-3alpha,17alpha-diol-20-one (C22832, C21H34O3)

[Substrate-product pairs]
5alpha-Pregnan-17alpha-ol-3,20-dione / 5alpha-Pregnane-3alpha,17alpha-diol-20-one (RC00144)

[Pathways]
Steroid hormone biosynthesis (map00140)
Metabolic pathways (map01100)

[Modules]
C19-Steroid hormone biosynthesis (androgen backdoor pathway), pregnenolone => androsterone => dihydrotestosterone (M00977)

[Enzymes]
3alpha(17beta)-hydroxysteroid dehydrogenase (NAD+) (EC 1.1.1.239)
3alpha-hydroxysteroid 3-dehydrogenase (EC 1.1.1.357)

[Orthologs]
3alpha-hydroxysteroid 3-dehydrogenase / chlordecone reductase (AKR1C4, K00037): human AKR1C4
3alpha-hydroxysteroid 3-dehydrogenase (AKR1C2, K00089): human AKR1C1, AKR1C2
17beta-estradiol 17-dehydrogenase / all-trans-retinol dehydrogenase (NAD+) / 3alpha(17beta)-hydroxysteroid dehydrogenase (NAD+) (HSD17B6, K13369): human HSD17B6
